Curated chemical-gene interactions, Comparative Toxicogenomics Database
Organism: Mus musculus

Interactions in context:
- BRCA2 protein affects the susceptibility to the compound (PMID 28211448)

Effects on cell and tissue processes:
- BRCA2 protein affects the reaction [the compound results in decreased cellular metabolic process], in Breast, Cell Line, Tumor (PMID 28211448)
- the compound results in decreased cellular metabolic process, in Breast, Cell Line, Tumor (PMID 28211448)

Compound: CX 5461 (MeSH C557717)
